Candidate Homo sapiens genes, from OCR of the figure and alias matching: BRCA1, DNA2, EXO1, RAD51, BRCA2, PALB2, CDX2, GEN1, SLX4

Caption: Schematic of RAD51 function during HR and replication fork reversal and protection. After a DSB occurs, the cell can use the HR pathway to repair the break using a homologous template (dark blue lines). (A) The DNA ends are resected to form 3′ ssDNA overhangs that are coated with RPA (orange ovals). Short-range DNA end resection is mediated by MRE11–RAD50–NBS1 (MRN) with CtIP and long-range DNA end resection is mediated by EXO1 or BLM–TOPIIIα–RMI1/2 with DNA2. BRCA1 also has an important function during DNA end resection. (B) RPA is then displaced by RAD51 (green circles), which subsequently forms a nucleoprotein filament. RAD51 filament formation is aided by PALB2, BRCA2 and the RAD51 paralog sub-complexes (BCDX2 and CX3). (C) The RAD51 nucleoprotein filament invades the homologous template in search for a homologous sequence. The strand invasion by the RAD51 filament forms a D-loop structure. RAD54 aids in these processes. (D) RAD51 is displaced and the DNA is extended by polymerases that copy the missing nucleotides from the repair template. (E) The second end of the DSB is captured and the DNA intermediate is resolved through resolution or dissolution, resulting in either a crossover or non-crossover product. HR resolution is aided by MUS81–EME1, GEN1 or SLX1/4, whereas dissolution occurs through the action of BLM–TOPIIIα–RMI1/2. (F) RAD51 functions at stalled replication forks. When the replication fork encounters a fork-blocking lesion (yellow starburst), RAD51 promotes replication fork reversal and protects the nascent strands of DNA from degradation by exonucleases (pink pac-man).
Paper: Regulation and pharmacological targeting of RAD51 in cancer. McKenzie K Grundy, et al. NAR Cancer. 2020 Sep;2(3):zcaa024. PMC7520849, F1
Pathway figure: RAD51 function during HR and replication fork reversal and protection
